Organism: Homo sapiens

Receptors in cell-cell communication lists:
CD93 (Complement component C1q receptor): listed by CellTalkDB, Cellinker (via LIANA), LIANA consensus, LRdb, NicheNet v2, OmniPath ligrecextra, Ramilowski 2015, connectomeDB2020, iTALK; secreted ligand; literature supported; PMID 1377218
CD47 (Leukocyte surface antigen CD47): listed by CellTalkDB, LIANA consensus, LRdb, NicheNet v2, OmniPath ligrecextra, Ramilowski 2015, iTALK; putative; PMID 32196115
ITGA2 (Integrin alpha-2): listed by CellTalkDB, ConnectomeDB2025, LRdb, NicheNet v2, OmniPath ligrecextra, Ramilowski 2015, iTALK; putative; PMID 32196115, 10381815
ITGB1 (Integrin beta-1): listed by CellTalkDB, ConnectomeDB2025, LRdb, NicheNet v2, OmniPath ligrecextra, Ramilowski 2015, iTALK; putative; PMID 32196115, 10381815
ITGA1 (Integrin alpha-1): listed by CellTalkDB, LRdb, NicheNet v2, OmniPath ligrecextra, Ramilowski 2015, iTALK; putative; PMID 32196115
ITGA10+ITGB1: listed by CellChatDB (via LIANA), CellChatDB v2, CellPhoneDB (via LIANA), ICELLNET (via LIANA), LIANA consensus, OmniPath ligrecextra; COLLAGEN signalling; ecm-receptor; KEGG: hsa04512; PMID 15147720, 21421911, 16988024, 26857815
ITGA11+ITGB1: listed by CellChatDB (via LIANA), CellChatDB v2, CellPhoneDB (via LIANA), ICELLNET (via LIANA), LIANA consensus, OmniPath ligrecextra; COLLAGEN signalling; ecm-receptor; KEGG: hsa04512; PMID 15147720, 21421911, 16988024, 26857815
ITGA2+ITGB1: listed by CellChatDB (via LIANA), CellChatDB v2, CellPhoneDB (via LIANA), ICELLNET (via LIANA), LIANA consensus, OmniPath ligrecextra; COLLAGEN signalling; ecm-receptor; KEGG: hsa04512; PMID 15147720, 21421911, 16988024, 26857815
ITGAV (Integrin alpha-V): listed by CellTalkDB, LRdb, NicheNet v2, OmniPath ligrecextra, Ramilowski 2015, iTALK; putative; PMID 32196115
ADGRG6 (Adhesion G protein-coupled receptor G6): listed by CellChatDB v2, CellPhoneDB v5, ConnectomeDB2025, ICELLNET v2, OmniPath ligrecextra; ADGRG signalling; cell-cell contact; Adhesion by Collagen/Integrin; adhesion-adhesion; ECM interaction: Adhesion GPCR; inferred from the human pair; PMID 31462748, 28968187, 25118328
ITGA1+ITGB1: listed by CellChatDB (via LIANA), CellChatDB v2, CellPhoneDB (via LIANA), ICELLNET (via LIANA), LIANA consensus; COLLAGEN signalling; ecm-receptor; KEGG: hsa04512
CD44 (CD44 antigen): listed by CellChatDB (via LIANA), CellChatDB v2, LIANA consensus, OmniPath ligrecextra; COLLAGEN signalling; ecm-receptor; KEGG: hsa04512
DDR1 (Epithelial discoidin domain-containing receptor 1): listed by Cellinker (via LIANA), ConnectomeDB2025, ICELLNET v2, NicheNet v2; ECM interaction: COL; PMID 16626936, 9659900
GP6 (Platelet glycoprotein VI): listed by CellChatDB (via LIANA), CellChatDB v2, LIANA consensus, OmniPath ligrecextra; COLLAGEN signalling; ecm-receptor; KEGG: hsa04512
ITGA3+ITGB1: listed by CellChatDB (via LIANA), CellChatDB v2, LIANA consensus, OmniPath ligrecextra; COLLAGEN signalling; ecm-receptor; KEGG: hsa04512
ITGA9+ITGB1: listed by CellChatDB (via LIANA), CellChatDB v2, LIANA consensus, OmniPath ligrecextra; COLLAGEN signalling; ecm-receptor; KEGG: hsa04512
ITGAV+ITGB8: listed by CellChatDB (via LIANA), CellChatDB v2, LIANA consensus, OmniPath ligrecextra; COLLAGEN signalling; ecm-receptor; KEGG: hsa04512
SDC1 (Syndecan-1): listed by CellChatDB (via LIANA), CellChatDB v2, LIANA consensus, OmniPath ligrecextra; COLLAGEN signalling; ecm-receptor; KEGG: hsa04512
DDR2 (Discoidin domain-containing receptor 2): listed by Cellinker (via LIANA), ConnectomeDB2025, NicheNet v2; inferred from the human pair; PMID 9659900
SDC4 (Syndecan-4): listed by CellChatDB (via LIANA), CellChatDB v2, OmniPath ligrecextra; COLLAGEN signalling; ecm-receptor; KEGG: hsa04512
ITGB1+ITGA1: listed by CellPhoneDB v5, ICELLNET v2; Adhesion by Collagen/Integrin; adhesion-adhesion; ECM interaction: COL; PMID 15147720, 26857815, 16988024, 21421911
ITGB1+ITGA10: listed by CellPhoneDB v5, ICELLNET v2; Adhesion by Collagen/Integrin; adhesion-adhesion; ECM interaction: COL; PMID 15147720, 26857815, 16988024, 21421911
ITGB1+ITGA11: listed by CellPhoneDB v5, ICELLNET v2; Adhesion by Collagen/Integrin; adhesion-adhesion; ECM interaction: COL; PMID 15147720, 26857815, 16988024, 21421911
ITGB1+ITGA2: listed by CellPhoneDB v5, ICELLNET v2; Adhesion by Collagen/Integrin; adhesion-adhesion; ECM interaction: COL; PMID 15147720, 26857815, 16988024, 21421911
ITGA10 (Integrin alpha-10): listed by NicheNet v2
ITGA11 (Integrin alpha-11): listed by NicheNet v2

Ligand: COL4A5
Protein name: Collagen alpha-5(IV) chain